NFKB signaling pathway
Noncoding RNAs in rheumatoid arthritis: modulators of the NF-κB signaling pathway and therapeutic implications. Dina Seyedi, et al. Front Immunol. 2024;15(NA). PMC11550995, F3

The NF-κB signaling pathway. (A) The IKK complex activates the canonical pathway by phosphorylating and degrading IκB, which results in the activation of NF-κB. (B) Activation of a Not canonical Pathway: The NF-κB-inducing kinase (NIK) initiates the activation of IKKα, which in turn generates and transports p52 and phosphorylates p100

Automatic matches of the figure's words to Homo sapiens gene names (unchecked): EGFR, STAT3, TNF, CD40, LTBR, MYD88, TRAF2, BCL10, MALT1, RELB
